Organism: Haemophilus influenzae (strain ATCC 51907 / DSM 11121 / KW20 / Rd)

Member: Glutamate-pyruvate aminotransferase AlaA, gene alaA (HI_0286), UniProt P71348, EC 2.6.1.2
  pyruvate + L-glutamate => L-alanine + 2-oxoglutarate [RHEA:19453]
  Cofactors: pyridoxal 5'-phosphate
  Function: Involved in the biosynthesis of alanine. Catalyzes the transamination of pyruvate by glutamate, leading to the formation of L-alanine and 2-oxoglutarate. Is also able to catalyze the reverse reaction.
  Evidence for the pathway: by similarity

Pathway: L-alanine biosynthesis (amino-acid biosynthesis) in Haemophilus influenzae (strain ATCC 51907 / DSM 11121 / KW20 / Rd).
